# yybP-ykoY regulon

Organism: Edwardsiella tarda EIB202
Source: RegPrecise 3
Regulator type: RNA regulatory element
Size: 2 genes in 2 operons
Method: comparative genomics reconstruction; positions are relative to the first gene's start codon

Regulated operons:
- ykoY. Element: TCTGCGCAGCAAAGG... at -218 (score 59.9). Genes: ykoY (ETAE_0441): Membrane protein TerC, possibly involved in tellurium resistance.
- COG2119. Element: CTTCCGTCATGGGGG... at -215 (score 68.2). Genes: COG2119 (ETAE_0016): Predicted membrane protein, COG2119.

Regulator family: RF00080
Regulog: yybP-ykoY - Enterobacteriales
